GAS2L1 (growth arrest specific 2 like 1)
Homo sapiens, PhosphoSitePlus regulatory sites

Protein type: Cytoskeletal
UniProt: Q99501

Modified sites with a known effect (1):
- S352 phosphorylation: HPRSRRYsGDSDSSA | function: molecular association, regulation; protein conformation | process: cell cycle regulation; chromatin organization, altered | protein binding: MICAL1 (induced) | note: centrosome seperation increase F-actin binding activity | PMID 32289147
